Riboflavin
Gallus gallus, Comparative Toxicogenomics Database, MeSH D012256

Riboflavin results in increased expression of mRNA:
- ALDH8A1, APOV1, ATP1B1, COL6A1, EDNRB, ERP29, F2, GPX3, HSP90B1, IL10RB, IL1R1, MYH11, NDUFS1, NR2C1, PPT1, PTGDS, RAN, SCARI94, SOCS1, SQLE, SUCLG2, TARP, TCRD, TSPAN3, UBE3C (PMID 21356098)

Riboflavin results in decreased expression of mRNA:
- BCL9, C1D, CDC2L1, CPT1A, GSTT1L, HSPB9, IDI1, IP6K2, JUN, PCK1, PNISR, PSME4, PSMG2, PTGS2, PTPN2, RASGRP3 (PMID 21356098)

Riboflavin results in decreased expression of protein:
- TNF (PMID 21356098)

Effects on cell and tissue processes:
- Riboflavin results in decreased cholesterol biosynthetic process, in Serum (PMID 21356098)
- [Riboflavin co-treated with tocotrienol, delta] results in decreased nitric oxide biosynthetic process, in Serum (PMID 21356098)
- Riboflavin results in decreased triglyceride biosynthetic process, in Serum (PMID 21356098)
